PdxR regulon
Streptococcus equi subsp. zooepidemicus MGCS10565, RegPrecise 3

Biological process: Pyridoxine biosynthesis
Effector: Pyridoxal-5-phosphate
Regulator family: GntR/MocR
Regulator locus tag: Sez_0950
Regulog: PdxR - Streptococcaceae
Regulator type: Transcription factor
Size: 3 genes in 2 operons
Method: comparative genomics reconstruction; positions are relative to the first gene's start codon

Regulated operons:
Operon pdxK-pdxU
  Site: TATTGTA-(18)-TACAATA at -61 (score 9.2)
  pdxK (Sez_0951): Pyridoxal kinase (EC 2.7.1.35)
  pdxU (Sez_0952): Substrate-specific component PdxU of predicted pyridoxine ECF transporter
Operon pdxR
  Site: TATTGTA-(18)-TACAATA at -50 (score 9.2)
  pdxR (Sez_0950): Pyridoxine biosynthesis transcriptional regulator PdxR, GntR family
